# Acth-Independent Macronodular Adrenal Hyperplasia
Organism: Homo sapiens
Source: DisGeNet, disease

Members (3):
ARMC5, GCGR, GNAS